CHAMP1
Organism: Homo sapiens
Identifier: Q96JM3
Protein name: Chromosome alignment-maintaining phosphoprotein 1

Regulation collected from pathway and interaction resources:
ATM (Serine-protein kinase ATM) acts on CHAMP1 [SPIKE; PMID 20164059]
AR (Androgen receptor) regulates transcription of CHAMP1 [HTRIdb; PMID 20610535]

Intercellular roles and location: intracellular